One subsystem of iECH74115_1262, a genome-scale metabolic model of Escherichia coli O157:H7 str. EC4115: 1 reaction and 1 gene.

1. 3-oxoadipyl-CoA thiolase, EC 2.3.1.16, 2.3.1.174
   CoA + 3-Oxoadipyl-CoA -> Acetyl-CoA + Succinyl-CoA  (cytosol)
   Genes: ECH74115_4113

Subsystem: Benzoate degradation